One subsystem of OptFlux repository model iVS941, a genome-scale metabolic model of Methanosarcina acetivorans C2A: 9 reactions and 20 genes.
The model file names no subsystems; reactions are grouped by the subsystem or pathway that their identifiers have in BiGG, VMH, KEGG or MetaCyc, so a group may be only a fragment of its pathway.

reaction | equation | compartment | EC | gene rule | PMID
nucleoside diphosphate kinase ATP IDP | ATP + IDP ⇌ ADP + ITP | cytosol | 2.7.4.6 | ndk [MA1524] | -
TP phosphohydrolase protein secreting | ATP + H2O ⇌ ADP + Phosphate | cytosol | - | MA_RS04120 [MA0788] or MA_RS21675 [MA4154] | -
denosine 3 5 phosphate 5 nucleotidohydrolase | cAMP + H2O ⇌ AMP | cytosol | - | MA_RS08745 [MA1686] or MA_RS23795 [MA4564] | -
TP polynucleotide adenylyltransferase | ATP + C00046 ⇌ Diphosphate + C00046 1 | cytosol | - | MA_RS00585 [MA0112] or rpoA2 [MA1262] or MA_RS06550 [MA1263] or rpoB [MA1264] or MA_RS06560 [MA1265] or MA_RS06565 [MA1266] or MA_RS07500 [MA1444] or MA_RS19235 [MA3692] or MA4672 | -
DP ribose ribophosphohydrolase | ADP ribose + H2O ⇌ AMP + alpha D Ribose 5 phosphate | cytosol | - | MA_RS00590 [MA0113] | -
IMP NAD oxidoreductase | IMP + NAD+ + H2O ⇌ Xanthosine 5 phosphate + Nicotinamide adenine dinucleotide reduced + H | cytosol | - | MA_RS07210 [MA1391] | -
5 Phosphoribosylformylglycinamide L glutamine amido ligase | ATP + N2 Formyl N1 5 phospho D ribosyl glycinamide + L Glutamine + H2O ⇌ ADP + Phosphate + 2 Formamido N1 5 phospho D ribosyl acetamidine + L Glutamate | cytosol | - | purS [MA1964] | -
5 formaminoimidazole 4 carboxamide 1 beta D ribofuranosyl | Formate + ATP + 5 Amino 1 5 Phospho D ribosyl imidazole 4 carboxamide ⇌ ADP + Phosphate + 5 Formamido 1 5 phospho D ribosyl imidazole 4 carboxamide | cytosol | - | MA_RS01105 [MA0206] or MA_RS19220 [MA3689] | -
TP tRNA adenylyltransferase | ATP + C00066 ⇌ Diphosphate + C00066 1 | cytosol | - | cca [MA3559] | -

Subsystem: Purine metabolism